pyriproxyfen
Mus musculus, Comparative Toxicogenomics Database, MeSH C055613

Pyriproxyfen metabolite results in increased expression of mRNA:
- Dlx2, Fasn, Msi1 (PMID 34289950)

Pyriproxyfen metabolite results in increased expression of protein:
- Casp3, Msi1 (PMID 34289950)

Pyriproxyfen metabolite results in decreased expression of mRNA:
- Sox10 (PMID 34289950)

Interactions in context:
- [pyriproxyfen metabolite co-treated with Triiodothyronine] results in increased expression of DLX2 mRNA (PMID 34289950)
- [pyriproxyfen metabolite co-treated with Triiodothyronine] results in increased expression of FASN mRNA (PMID 34289950)
- [pyriproxyfen metabolite co-treated with Triiodothyronine] results in increased expression of MSI1 mRNA (PMID 34289950)
- [pyriproxyfen metabolite co-treated with Triiodothyronine] results in decreased expression of SOX10 mRNA (PMID 34289950)

Effects on cell and tissue processes:
- [pyriproxyfen metabolite co-treated with Triiodothyronine] results in decreased cell population proliferation, in Lateral Ventricles, Spheroids, Cellular (PMID 34289950)
- pyriproxyfen metabolite results in decreased cell population proliferation, in Lateral Ventricles, Spheroids, Cellular (PMID 34289950)
- pyriproxyfen metabolite results in increased neuron development, in Neural Stem Cells (PMID 34289950)
- pyriproxyfen metabolite results in decreased oligodendrocyte development, in Neural Stem Cells (PMID 34289950)
